dapp1, dual adaptor of phosphotyrosine and 3-phosphoinositides (Danio rerio)

Lipid-related gene in the LIPID MAPS Proteome Database (LMP011949). Gene ID 550386. UniProt Q567J6.

Synonyms: zgc:111998